Organism: Verticillium alfalfae (strain VaMs.102 / ATCC MYA-4576 / FGSC 10136) (Verticillium wilt of alfalfa) (Verticillium albo-atrum)

Sub-pathway: formate from formaldehyde (glutathione route)
Step 1 of 3: Putative glutathione-dependent formaldehyde-activating enzyme, gene VDBG_01395, UniProt C9S7Z6, EC 4.4.1.22
  S-(hydroxymethyl)glutathione = glutathione + formaldehyde [RHEA:22488]
  Cofactors: Zn(2+)
  Function: Catalyzes the condensation of formaldehyde and glutathione to S-hydroxymethylglutathione.
  Evidence for the pathway: by sequence model

Pathway: formaldehyde degradation (one-carbon metabolism) in Verticillium alfalfae (strain VaMs.102 / ATCC MYA-4576 / FGSC 10136) (Verticillium wilt of alfalfa) (Verticillium albo-atrum).
